Drug: Ingenol disoxate (USAN/INN)
KEGG drug D11112

Properties:
* Formula: C28H37NO7
* Exact mass: 499.2570
* Mol weight: 499.59

Efficacy:
* Antineoplastic

Classification:
* Anatomical Therapeutic Chemical (ATC) classification > D DERMATOLOGICALS > D06 ANTIBIOTICS AND CHEMOTHERAPEUTICS FOR DERMATOLOGICAL USE > D06B CHEMOTHERAPEUTICS FOR TOPICAL USE > D06BX Other chemotherapeutics > D06BX02 Ingenol mebutate

Comment:
* Topical treatment of actinic keratosis
* ATC code: D06BX02
* Chemical structure group: DG02915

Cross-references:
* CAS: 1383547-60-1
* PubChem: 376219036
